Candidate Homo sapiens genes, from OCR of the figure and alias matching: ATIC, SHH, DISP1, IL6, HGF, EGF, RNF43, SMO, PTCH1, LRP6, LRP5, LGR4, LGR5, LGR6, EGFR, CTNNB1, MST1, GSK3B, LATS1, LATS2, APC, PTEN, MTOR, ESRP2, CCND1, CDK1, NF2

Caption: Multiple signaling pathways are stimulated via circulatory factors as well as intrinsic (paracrine and autocrine) cytokines during liver regeneration. After an injury, Kupffer cells are stimulated by circulating LPS as well as the complement system. Kupffer cells play a major role in initiating hepatocyte transition from G0 to G1 phase via induction and release of TNF-α and IL-6. These factors eventually initiate multiple pathways within hepatocytes, including NF-κB, JAK-STAT, PI3K-Akt, and AP1 signaling leading to transcriptional activation. Additionally, Kupffer cells also release the activated Wnt ligand that initiates Wnt/β-Catenin signaling. Hepatocyte growth factor receptor signaling is initiated via both HGF released from ECM by urokinase plasminogen activator (uPA), as well as secreted HGF from hepatic stellate and endothelial cells. EGF receptor signaling is initiated by EGF primarily derived from the Brunner’s gland. EGFR and HGFR signaling feed into the NF-κB and mTOR pathways via PI3K-Akt signaling which can be regulated by miR-382. Sonic hedgehog (Shh) signaling is initiated by Shh secreted from Stellate cells, which in turn inactivates the inhibition of Smo receptor by the Ptch1 receptor. Activation of Smo leads to increased accumulation and localization of Gli to the nucleus and transcriptional response. Also, during regeneration, YAP predominantly localizes to the nucleus interacting with TEAD and β-Catenin proteins to activate transcription of target genes. In the regenerating phase, ESRP2 inhibition leads to depletion of the adult and accumulation of fetal splice isoforms of core Hippo pathway components (e.g., Yap1, Tead1, Nf2, Csnk1d), which suppress Hippo signaling, while promoting nuclear YAP-TEAD interactions and transcriptional activities.
Paper: Cellular and Molecular Basis of Liver Regeneration. Sushant Bangru, et al. Semin Cell Dev Biol. ;100:74-87. PMC7108750, F3
Pathway figure: Signaling pathways coordinating the hepatic regenerative response
